Organism: Homo sapiens

Steps in order:

(1) ACSM3,ACSM6 ligate CoA to BUT
Inputs: BUT + ATP + CoA
Outputs: AMP + BT-CoA + PPi
Takes place in: mitochondrial matrix
Enzyme or catalyst: ACSM3,ACSM6, medium-chain fatty acid-CoA ligase activity (EC 6.2.1.2)
Mitochondrial acyl-coenzyme A synthetase ACSM3 (aka protein SAH homolog) is expressed in the mitochondrial matrix and possesses medium-chain fatty acid:CoA ligase activity. Based on characterisation experiments in mice, ACSM3 preferentially ligates C2-C6 fatty acids, especially butyrate (BUT, a C4 fatty acid) (Fujino et al. 2001). The product, butyryl-CoA (BT-CoA) is used in beta oxidation. ACSM3 gene variants may be associated with obesity-related hypertension (Iwai et al. 1994, 2002, Telgmann et al. 2007, Tikhonoff et al. 2008). The mechanisms by which ACSM3 gene variants affect blood pressure remain to be elucidated.
Mitochondrial acyl-coenzyme A synthetase ACSM6 is proposed to be located in the mitochondrial matrix and possess the same medium-chain fatty acid:CoA ligase activity as ACSM3.
Where:
  BUT = butyrate
  CoA = coenzyme A(4-)
  BT-CoA = butyryl-CoA(4-)
  ACSM3,ACSM6 = any of ACSM3, ACSM6
References, PMID: 17278971, 11470804, 11772874, 7907320, 18192838
Followed by: step 2

(2) Butanoyl-CoA+FAD => Crotonoyl-CoA+FADH2
Inputs: BT-CoA + FAD + H+
Outputs: Crotonoyl-CoA + FADH2
Takes place in: mitochondrial matrix
Enzyme or catalyst: ACADS tetramer, acyl-CoA dehydrogenase activity (EC 1.3.99.3)
ACADS in the mitochondrial matrix dehydrogenates butanoyl-CoA to form (2E)-butenoyl-CoA (crotonoyl-CoA). (Krane & Beinert 1956; Finocchiaro et al. 1987).
Where:
  ACADS tetramer = complex of 4 ACADS
References, PMID: 3597357, 13295225
Follows, from another pathway: 3-oxohexanoyl-CoA + CoA => butanoyl-CoA + acetyl-CoA
Followed by: step 3
Leads on, in another pathway, to: Reducing equivalents from beta-oxidation of fatty acids transfer to ETF

(3) Crotonoyl-CoA+H2O => (S)-3-Hydroxybutanoyl-CoA
Inputs: Crotonoyl-CoA + H2O
Outputs: 3HB-CoA
Takes place in: mitochondrial matrix
Enzyme or catalyst: ECHS1 hexamer, enoyl-CoA hydratase activity (active unit: ECHS1) (EC 4.2.1.17)
ECHS1 in the mitochondrial matrix hydrates (2E)-butenoyl-CoA (crotonoyl-CoA) to form (S)-3-hydroxybutanoyl-CoA (Stern & Del Campillo 1956).
Where:
  3HB-CoA = (S)-3-hydroxybutanoyl-CoA(4-)
  ECHS1 hexamer = complex of 6 ECHS1
References, PMID: 13295248
Follows, from another pathway: glutaryl-CoA + FAD => crotonyl-CoA + FADH2 + CO2
Followed by: step 4

(4) (S)-Hydroxybutanoyl-CoA+NAD => Acetoacetyl-CoA+NADH+H
Inputs: NAD + 3HB-CoA
Outputs: ACA-CoA + NADH + H+
Takes place in: mitochondrial matrix
Enzyme or catalyst: HADH dimer, (3S)-3-hydroxyacyl-CoA dehydrogenase (NAD+) activity (EC 1.1.1.35)
HADH in the mitochondrial matrix dehydrogenates (S)-3-hydroxybutanoyl-CoA to form acetoacetyl-CoA (Vredendaal et al. 1996; Barycki et al. 1999).
Where:
  ACA-CoA = acetoacetyl-CoA(4-)
  HADH dimer = complex of 2 HADH
References, PMID: 10231530, 8687463
Leads on, in another pathway, to: NADH enters the respiratory chain at Complex I

Genes (5): ACADS, ACSM3, ACSM6, ECHS1, HADH

Pathway: Beta oxidation of butanoyl-CoA to acetyl-CoA
Reactome R-HSA-77352; GO: fatty acid beta-oxidation (GO:0006635)

Part of: mitochondrial fatty acid beta-oxidation of saturated fatty acids

The seventh and final pass through the beta-oxidation spiral picks up where the last left off with the saturated fatty acid butanoyl-CoA and at the third step produces acetoacetyl-CoA, which can be used to generate 2 acetyl-CoA molecules or can be turned toward the synthesis of ketone bodies pathway. Four enzymatic steps are required starting with SCAD CoA dehydrogenase (Short Chain) activity, followed by the enoyl-CoA hydratase activity of crotonase, the 3-hydroxyacyl-CoA dehydrogenase activity of the short chain 3-hydroxyacyl-CoA dehydrogenase (SCHAD). The final enzymatic step, creating two acetyl-CoA molecules requires a specific ketoacyl-CoA thiolase, Acetoacetyl-CoA thiolase.